NADH-ubiquinone oxidoreductase chain 1 (gene ND1, UniProt Q3L5J7, BMDBP00289)

Organism: Bos taurus
Type: enzyme
General function: Energy production and conversion

Associated metabolites:
NAD; Ubiquinol; QH2; NADH; Ubiquinone; Ubiquinol-6